dicyclohexyl phthalate
Rattus norvegicus, Comparative Toxicogenomics Database, MeSH C036042

Dicyclohexyl phthalate results in decreased expression of mRNA:
- Aldh2, Cyp11b1, Cyp11b2, Cyp51, Dhcr7, Ebp, Fdps, Hmgcr, Hmgcs1, Hsd3b3, Inha, Insig1, Ldlr, Mvd, Nr0b1, Nsdhl, Tm7sf2 (PMID 33983380)
- Cyp11a1, Cyp17a1, Hsd11b1, Scarb1 (PMID 30391266)
- Hsd17b3, Hsd3b1, Insl3, Star (PMID 26907321)
- Galr2, Lhcgr, Ptgfr (PMID 15620428)

Dicyclohexyl phthalate results in decreased expression of protein:
- Cyp11a1, Cyp17a1, Fshb, Hsd11b1, Hsd17b3, Lhcgr, Scarb1, Star (PMID 30391266)
- Hsd3b1, Insl3 (PMID 26907321)

Dicyclohexyl phthalate results in decreased activity of protein:
- Cyp1a1, Cyp1a2, Cyp2b1, Cyp3a62 (PMID 27432241)
- Hsd11b2 (PMID 19786001)

Dicyclohexyl phthalate results in increased expression of mRNA:
- Crhr2, Grm7, Htr1b, Ptger4 (PMID 15620428)

Dicyclohexyl phthalate results in decreased phosphorylation of protein:
- Akt1, Mapk1, Mapk3 (PMID 30391266)

Effects on cell and tissue processes:
- dicyclohexyl phthalate results in increased cell aggregation, in Fetus, Testis, Leydig Cells (PMID 26907321)
- dicyclohexyl phthalate affects cell population proliferation, in Leydig Cells (PMID 30391266)
- dicyclohexyl phthalate affects male germ cell nucleus, in Fetus, Testis, Germ Cells (PMID 26907321)
- [dicyclohexyl phthalate affects male germ cell nucleus] which affects nuclear division, in Fetus, Testis, Germ Cells (PMID 26907321)
- dicyclohexyl phthalate affects regeneration, in Leydig Cells (PMID 30391266)
- dicyclohexyl phthalate affects regulation of cell size, in Leydig Cells (PMID 30391266)
- dicyclohexyl phthalate affects regulation of cell size, in Fetus, Testis, Leydig Cells (PMID 26907321)
- dicyclohexyl phthalate affects testosterone biosynthetic process, in Serum (PMID 30391266)
- dicyclohexyl phthalate affects testosterone biosynthetic process, in Fetus, Testis (PMID 33983380)
- dicyclohexyl phthalate affects testosterone biosynthetic process, in Fetus (PMID 26907321)
- [dicyclohexyl phthalate affects testosterone biosynthetic process] which results in decreased abundance of Testosterone, in Fetus, Testis (PMID 33983380)
- [dicyclohexyl phthalate affects testosterone biosynthetic process] which results in decreased abundance of Testosterone, in Fetus (PMID 26907321)
